Organism: Escherichia coli (strain 55989 / EAEC)

Sub-pathway: XMP from xanthine
Step 1 of 1: Xanthine-guanine phosphoribosyltransferase, gene gpt (EC55989_0262), UniProt B7L3Z0, EC 2.4.2.-, 2.4.2.22
  guanine + 5-phospho-alpha-D-ribose 1-diphosphate => GMP + diphosphate [RHEA:25424]
  xanthine + 5-phospho-alpha-D-ribose 1-diphosphate => XMP + diphosphate [RHEA:10800]
  hypoxanthine + 5-phospho-alpha-D-ribose 1-diphosphate => IMP + diphosphate [RHEA:17973]
  Cofactors: Mg(2+)
  Location: Cell inner membrane; Peripheral membrane protein
  Function: Purine salvage pathway enzyme that catalyzes the transfer of the ribosyl-5-phosphate group from 5-phospho-alpha-D-ribose 1-diphosphate (PRPP) to the N9 position of the 6-oxopurines guanine and xanthine to form the corresponding ribonucleotides GMP (guanosine 5'-monophosphate) and XMP (xanthosine 5'-monophosphate), with the release of PPi. To a lesser extent, also acts on hypoxanthine.
  Evidence for the pathway: by sequence model

Pathway: XMP biosynthesis via salvage pathway (purine metabolism) in Escherichia coli (strain 55989 / EAEC).
